MetaCyc pathway: peptidoglycan maturation (meso-diaminopimelate containing)

12 reactions in ModelSEED biochemistry, ordered through shared intermediates.

1. rxn42215 | peptidoglycan transpeptidase (Gram-negative bacteria) | CPD-17927 + CPD-17931 <=> D-Alanine + a nascent peptidoglycan with D,D cross-links (meso-diaminopimelate containing)
2. rxn43349 | unnamed reaction | a nascent peptidoglycan with D,D cross-links (meso-diaminopimelate containing) <=> H+ + Bactoprenyl diphosphate + a mature peptidoglycan with D,D cross-links (meso-diaminopimelate containing)
3. rxn40626 | unnamed reaction | Bactoprenyl diphosphate => GlcNAc-(1->4)-MurNAc-pentapeptide-diphosphoundecaprenol | EC 2.4.1.129
4. rxn45778 | unnamed reaction | CPD-17927 <=> H+ + Bactoprenyl diphosphate + GlcNAc-1,6-anhydro-MurNAc-(L-alanyl-gamma-D-glutamyl-meso-2,6-diaminopimeloyl-D-alanyl-D-alanine) pentapeptide
5. rxn47569 | unnamed reaction | H2O + CPD-17927 <=> D-Alanine + CPD-17926
6. rxn41125 | unnamed reaction | Glycine + CPD-17926 <=> D-Alanine + a nascent peptidoglycan with (L-alanyl-gamma-D-glutamyl-meso-2,6-diaminopimeloyl-glycine) tetrapeptide
7. rxn46189 | unnamed reaction | a nascent peptidoglycan with (L-alanyl-gamma-D-glutamyl-meso-2,6-diaminopimeloyl-glycine) tetrapeptide <=> H+ + Bactoprenyl diphosphate + a mature peptidoglycan with (L-alanyl-gamma-D-glutamyl-meso-2,6-diaminopimeloyl-glycine) tetrapeptide
8. rxn41194 | unnamed reaction | CPD-17926 + CPD-17931 <=> D-Alanine + a nascent peptidoglycan with L,D cross links (meso-diaminopimelate containing)
9. rxn47587 | unnamed reaction | a nascent peptidoglycan with L,D cross links (meso-diaminopimelate containing) <=> H+ + Bactoprenyl diphosphate + a mature peptidoglycan with L,D cross-links (meso-diaminopimelate containing)
10. rxn44409 | unnamed reaction | H2O + CPD-17926 <=> D-Alanine + a nascent peptidoglycan with (L-alanyl-gamma-D-glutamyl-meso-2,6-diaminopimelate) tripeptide
11. rxn45789 | unnamed reaction | a nascent peptidoglycan with (L-alanyl-gamma-D-glutamyl-meso-2,6-diaminopimelate) tripeptide <=> H+ + Bactoprenyl diphosphate + GlcNAc-1,6-anhydro-MurNAc- (L-alanyl-gamma-D-glutamyl-meso-2,6-diaminopimelate) tripeptide
12. rxn47987 | unnamed reaction | CPD-17926 <=> H+ + Bactoprenyl diphosphate + GlcNAc-1,6-anhydro-MurNAc-(L-alanyl-gamma-D-glutamyl-meso-2,6-diaminopimeloyl-D-alanine) tetrapeptide

Classes: Peptidoglycan Biosynthesis; Cell Wall Biosynthesis; Cell Structure Biosynthesis